Pathway figure: SynNotch-regulated CAR-NK cells for conditional IL-15 expression
Paper: CAR-based cell therapy for autoimmune diseases. Xiu Li, et al. Front Immunol. 2025;16(NA). PMC12488630, F6
Possible Homo sapiens genes, matched automatically to the figure's text: IL15, CASR, CXADR, PRKAR1A, SPG7, NR1I3, TRIM13, CXADRP1, CD28, TNFRSF9, HCST, CD247, CD3D, CD3E, CD3G, TYROBP

Caption: SynNotch-regulated CAR-NK cells for conditional IL-15 expression. (A) Conventional CAR-NK cells constitutively express IL-15 to promote NK cell survival, proliferation, and cytotoxic function. However, continuous IL-15 expression can induce off-target toxicity due to the undesired activation of host NK cells. (B) SynNotch CAR-NK cells use scFv-A to recognize antigen A and mediate cytotoxicity, while scFv-B detects antigen B to activate the SynNotch pathway. Upon antigen B binding, a transcription factor is released to induce IL-15 expression. Once antigen B is no longer present, IL-15 production stops, thereby enhancing safety by limiting cytokine release to dual-antigen recognition. scFv, single-chain variable fragment
